Mospd3 (MGI:MGI:1916179)
GO-CAM causal activity model. Organism: Mus musculus.

Annotated activities:
- Mospd3 acts causally upstream of or within heart development [mutant phenotype: PMID 15464766]
- Mospd3 has protein binding; input Fam241b [physical interaction: PMID 11591653]
- Mospd3 has protein binding; input Tmem33 [physical interaction: PMID 11591653]
Other statements:
- Mospd3 (located in membrane) [sequence similarity: PMID 15533722]